MNXR203083: reaction in the MetaNetX namespace

Reaction: sungeidine B + H(+) + sulfate = sulfosungeidine E
Mass and charge balanced.
Compounds:
- sungeidine B (MNXM1402408; chebi:220871), C30H21NO3S, charge 0, SMILES CC1=CC(=O)[C@H]2C3=C(C=CC=C3)[C@H]3[C@@H]1[C@@H]2CN3C1=CC=C2C(=O)SC3=C2C1=CC1=C3C=C(O)C=C1
- H(+) (MNXM1; mnx:PROTON), H, charge 1, SMILES [H+]
- sulfate (MNXM58; chebi:16189), O4S, charge -2, SMILES O=S(=O)([O-])[O-]
- sulfosungeidine E (MNXM1411121; chebi:230533), C30H22NO7S2, charge -1, SMILES CC1=CC(=O)[C@H]2C3=C(C=CC=C3)[C@H]3[C@@H]1[C@@H]2CN3C1=CC=C2C(=O)SC3=C2C1=CC1=C3[C@@H](OS(=O)(=O)[O-])[C@H](O)C=C1

The same reaction in each source database:
- Rhea 79835: sulfosungeidine E = sungeidine B + sulfate + H(+)
